Transport systems of one family in the Transporter Classification Database (Pore-Forming Toxins (Proteins and Peptides)).

Pore-forming CAMP factor of 255 aas. The 3-d structure is known (Zafar et al. 2011). See description of the structure in the family description.
  Example: CAMP factor of Streptococcus agalactiae (CAD47659) [Streptococci]
  Substrates: molecule
  Protein: Q8CX23 - cAMP factor - Streptococcus agalactiae (serotype III) - 1 TMS - Membrane / Multi-pass membrane protein
  PMIDs: 12354221

Pore-forming CAMP factor of 257 aas.
  Example: CAMP factor of Streptococcus pyogenes
  Protein: WP_076634261.1 - hypothetical protein - Streptococcus pyogenes - 1 TMS

CAMP factor family pore-forming toxin (PFT)PFT of 415 aas with one N-terminal TMS.
  Example: PFT of Anaerococcus hydrogenalis
  Protein: WP_053094087.1 - hypothetical protein - Anaerococcus sp. SB3

CAMP factor family pore-forming toxin of 459 aas and one N-terminal TMS.
  Example: CAMP factor family pore-forming toxin of Finegoldia magna
  Substrates: molecule
  Protein: WP_004269574.1 - hypothetical protein - Finegoldia magna - 1 TMS

Uncharacterized protein of 392 aas and 1 N-terminal TMS.
  Example: UP of Peptoniphilus phoceensis
  Protein: WP_062552397.1 - hypothetical protein - Peptoniphilus phoceensis - 1 TMS

CAMP factor family pore-forming toxin of 271 aas and 1 N-terminal TMS.
  Example: CAMP factor family pore-forming toxin of Cutibacterium acne (Propionibacterium acnes)
  Substrates: molecule
  Protein: WP_284797784.1 - CAMP factor family pore-forming toxin - Cutibacterium acnes - 1 TMS

Together, these records describe The Streptococcal Pore-forming CAMP Factor (CAMP-F) Family (TC 1.C.70).